Organism: Mus musculus
EC: 3.2.2.-, 3.2.2.6, 2.4.99.20
Specific function: Synthesizes the second messengers cyclic ADP-ribose and nicotinate-adenine dinucleotide phosphate, the former a second messenger for glucose-induced insulin secretion. Also has cADPr hydrolase activity (By similarity).
Domains: Rib_hydrolayse (PF02267)

Associated metabolites
Cyclic ADP-ribose

Pathways
Calcium signaling pathway (map04020); Hematopoietic cell lineage (map04640); Nicotinate and nicotinamide metabolism (map00760); Oxytocin signaling pathway (map04921); Pancreatic secretion (map04972); Salivary secretion (map04970)

Gene Ontology
Biological process: negative regulation of apoptotic process; B cell receptor signaling pathway; elevation of cytosolic calcium ion concentration; female pregnancy; negative regulation of bone resorption; positive regulation of vasoconstriction; response to hydroperoxide; response to interleukin-1; response to progesterone stimulus; negative regulation of neuron projection development; response to hormone stimulus; artery smooth muscle contraction; positive regulation of transcription, DNA-dependent; positive regulation of insulin secretion; response to drug; long term synaptic depression; positive regulation of cell proliferation; response to retinoic acid; positive regulation of cell growth; positive regulation of B cell proliferation; response to hypoxia; response to estradiol stimulus; negative regulation of transcription, DNA-dependent
Cellular component: intracellular membrane-bounded organelle; secretory granule membrane; basolateral plasma membrane; membrane; nucleus; cell surface; plasma membrane; integral to membrane
Molecular function: hydrolase activity, acting on glycosyl bonds; transferase activity; NAD+ nucleosidase activity; identical protein binding; NAD+ nucleotidase, cyclic ADP-ribose generating; NAD(P)+ nucleosidase activity; phosphorus-oxygen lyase activity

References
PMID 15489334, PMID 16141072, PMID 21183079, PMID 11829748, PMID 8376770

Protein: ADP-ribosyl cyclase/cyclic ADP-ribose hydrolase 1 (gene CD38, UniProt P56528, HMDBP12402); also called 2'-phospho-ADP-ribosyl cyclase, 2'-phospho-ADP-ribosyl cyclase/2'-phospho-cyclic-ADP-ribose transferase, 2'-phospho-cyclic-ADP-ribose transferase, ADP-ribosyl cyclase 1, Cyclic ADP-ribose hydrolase 1, I-19, NIM-R5 antigen, ADPRC 1, cADPr hydrolase 1